Organism: Escherichia coli K-12 MG1655
Source: RegulonDB 14.5
Location: 729583-734102, forward strand
Promoter sequences: the transcription start is the capital letter

Genes in order:
1. rhsC (b0700): rhs element protein RhsC
2. ybfB (b0702): uncharacterized protein YbfB

Transcription units:
- rhsC, ybfB. Weak evidence.

Operon: rhsC-ybfB
